Reaction: 1-Palmitoylglycerophosphocholine + (9Z)-octadecenoyl-CoA = 1-hexadecanoyl-2-(9Z-octadecenoyl)-sn-glycero-3-phosphocholine + H(+) + CoA
Mass and charge balanced.
Compounds:
- 1-Palmitoylglycerophosphocholine (MNXM1107743; keggC:C04102), C24H51NO7P, charge 1, SMILES CCCCCCCCCCCCCCCC(=O)OCC(O)COP(=O)(O)OCC[N+](C)(C)C
- (9Z)-octadecenoyl-CoA (MNXM1364155; chebi:57387), C39H64N7O17P3S, charge -4, SMILES CCCCCCCC/C=C\CCCCCCCC(=O)SCCNC(=O)CCNC(=O)[C@H](O)C(C)(C)COP(=O)([O-])OP(=O)([O-])OC[C@H]1O[C@@H](N2C=NC3=C2N=CN=C3N)[C@H](O)[C@@H]1OP(=O)([O-])[O-]
- 1-hexadecanoyl-2-(9Z-octadecenoyl)-sn-glycero-3-phosphocholine (MNXM1108429; chebi:73001), C42H82NO8P, charge 0, SMILES CCCCCCCC/C=C\CCCCCCCC(=O)O[C@H](COC(=O)CCCCCCCCCCCCCCC)COP(=O)([O-])OCC[N+](C)(C)C
- H(+) (MNXM1; mnx:PROTON), H, charge 1, SMILES [H+]
- CoA (MNXM727276; chebi:57287), C21H32N7O16P3S, charge -4, SMILES CC(C)(COP(=O)([O-])OP(=O)([O-])OC[C@H]1O[C@@H](N2C=NC3=C2N=CN=C3N)[C@H](O)[C@@H]1OP(=O)([O-])[O-])[C@@H](O)C(=O)NCCC(=O)NCCS

The same reaction in each source database:
- SABIO-RK: Oleoyl-CoA + Palmitoyllysophosphatidylcholine = Coenzyme A + 1-Palmitoyl-2-oleoyl-sn-glycero-3-phosphocholine

Names: 1-acylglycerophosphocholine O-acyltransferase
EC numbers: 2.3.1.23 (1-acylglycerophosphocholine O-acyltransferase)
Source identifiers: SABIO-RK 12159
MetaNetX MNXR131121
